Organism: Homo sapiens

Regulation collected from pathway and interaction resources:
Binding partners, no direction known: CALCOCO2 [HPRD, SPIKE; PMID 16189514, 17145710]; KRTAP4-12 [HPRD, SPIKE; PMID 16189514, 16713569]; PLSCR1 [HPRD, SPIKE; PMID 16189514, 16713569]

Intercellular roles and location: intracellular, transmembrane

Target: FBXL18
Identifier: Q96ME1
Protein name: F-box/LRR-repeat protein 18